# RNF151
Organism: Homo sapiens
Identifier: Q2KHN1
Protein name: RING finger protein 151

Regulation collected from pathway and interaction resources:
BIRC6+RPS27A complex activates RNF151 [SIGNOR; PMID 34199813]
BIRC6+UBA52 complex activates RNF151 [SIGNOR; PMID 34199813]
BIRC6+UBB complex activates RNF151 [SIGNOR; PMID 34199813]
BIRC6+UBC complex activates RNF151 [SIGNOR; PMID 34199813]
RPS27A+UBE2A complex activates RNF151 [SIGNOR; PMID 34199813]
RPS27A+UBE2B complex activates RNF151 [SIGNOR; PMID 34199813]
RPS27A+UBE2C complex activates RNF151 [SIGNOR; PMID 34199813]
RPS27A+UBE2D1 complex activates RNF151 [SIGNOR; PMID 34199813]
RPS27A+UBE2D2 complex activates RNF151 [SIGNOR; PMID 34199813]
RPS27A+UBE2D3 complex activates RNF151 [SIGNOR; PMID 34199813]
RPS27A+UBE2D4 complex activates RNF151 [SIGNOR; PMID 34199813]
RPS27A+UBE2E1 complex activates RNF151 [SIGNOR; PMID 34199813]
RPS27A+UBE2E2 complex activates RNF151 [SIGNOR; PMID 34199813]
RPS27A+UBE2E3 complex activates RNF151 [SIGNOR; PMID 34199813]
RPS27A+UBE2G1 complex activates RNF151 [SIGNOR; PMID 34199813]
RPS27A+UBE2G2 complex activates RNF151 [SIGNOR; PMID 34199813]
RPS27A+UBE2H complex activates RNF151 [SIGNOR; PMID 34199813]
RPS27A+UBE2I complex activates RNF151 [SIGNOR; PMID 34199813]
RPS27A+UBE2J1 complex activates RNF151 [SIGNOR; PMID 34199813]
RPS27A+UBE2J2 complex activates RNF151 [SIGNOR; PMID 34199813]
RPS27A+UBE2K complex activates RNF151 [SIGNOR; PMID 34199813]
RPS27A+UBE2L3 complex activates RNF151 [SIGNOR; PMID 34199813]
RPS27A+UBE2L5 complex activates RNF151 [SIGNOR; PMID 34199813]
RPS27A+UBE2L6 complex activates RNF151 [SIGNOR; PMID 34199813]
RPS27A+UBE2M complex activates RNF151 [SIGNOR; PMID 34199813]
RPS27A+UBE2N complex activates RNF151 [SIGNOR; PMID 34199813]
RPS27A+UBE2NL complex activates RNF151 [SIGNOR; PMID 34199813]
RPS27A+UBE2Q1 complex activates RNF151 [SIGNOR; PMID 34199813]
RPS27A+UBE2Q2 complex activates RNF151 [SIGNOR; PMID 34199813]
RPS27A+UBE2R2 complex activates RNF151 [SIGNOR; PMID 34199813]
RPS27A+UBE2S complex activates RNF151 [SIGNOR; PMID 34199813]
RPS27A+UBE2T complex activates RNF151 [SIGNOR; PMID 34199813]
RPS27A+UBE2U complex activates RNF151 [SIGNOR; PMID 34199813]
RPS27A+UBE2V1 complex activates RNF151 [SIGNOR; PMID 34199813]
RPS27A+UBE2V2 complex activates RNF151 [SIGNOR; PMID 34199813]
RPS27A+UBE2W complex activates RNF151 [SIGNOR; PMID 34199813]
RPS27A+UBE2Z complex activates RNF151 [SIGNOR; PMID 34199813]
UBA52+UBE2A complex activates RNF151 [SIGNOR; PMID 34199813]
UBA52+UBE2B complex activates RNF151 [SIGNOR; PMID 34199813]
UBA52+UBE2C complex activates RNF151 [SIGNOR; PMID 34199813]
UBA52+UBE2D1 complex activates RNF151 [SIGNOR; PMID 34199813]
UBA52+UBE2D2 complex activates RNF151 [SIGNOR; PMID 34199813]
UBA52+UBE2D3 complex activates RNF151 [SIGNOR; PMID 34199813]
UBA52+UBE2D4 complex activates RNF151 [SIGNOR; PMID 34199813]
UBA52+UBE2E1 complex activates RNF151 [SIGNOR; PMID 34199813]
UBA52+UBE2E2 complex activates RNF151 [SIGNOR; PMID 34199813]
UBA52+UBE2E3 complex activates RNF151 [SIGNOR; PMID 34199813]
UBA52+UBE2G1 complex activates RNF151 [SIGNOR; PMID 34199813]
UBA52+UBE2G2 complex activates RNF151 [SIGNOR; PMID 34199813]
UBA52+UBE2H complex activates RNF151 [SIGNOR; PMID 34199813]
UBA52+UBE2I complex activates RNF151 [SIGNOR; PMID 34199813]
UBA52+UBE2J1 complex activates RNF151 [SIGNOR; PMID 34199813]
UBA52+UBE2J2 complex activates RNF151 [SIGNOR; PMID 34199813]
UBA52+UBE2K complex activates RNF151 [SIGNOR; PMID 34199813]
UBA52+UBE2L3 complex activates RNF151 [SIGNOR; PMID 34199813]
UBA52+UBE2L5 complex activates RNF151 [SIGNOR; PMID 34199813]
UBA52+UBE2L6 complex activates RNF151 [SIGNOR; PMID 34199813]
UBA52+UBE2M complex activates RNF151 [SIGNOR; PMID 34199813]
UBA52+UBE2N complex activates RNF151 [SIGNOR; PMID 34199813]
UBA52+UBE2NL complex activates RNF151 [SIGNOR; PMID 34199813]
UBA52+UBE2Q1 complex activates RNF151 [SIGNOR; PMID 34199813]
UBA52+UBE2Q2 complex activates RNF151 [SIGNOR; PMID 34199813]
UBA52+UBE2R2 complex activates RNF151 [SIGNOR; PMID 34199813]
UBA52+UBE2S complex activates RNF151 [SIGNOR; PMID 34199813]
UBA52+UBE2T complex activates RNF151 [SIGNOR; PMID 34199813]
UBA52+UBE2U complex activates RNF151 [SIGNOR; PMID 34199813]
UBA52+UBE2V1 complex activates RNF151 [SIGNOR; PMID 34199813]
UBA52+UBE2V2 complex activates RNF151 [SIGNOR; PMID 34199813]
UBA52+UBE2W complex activates RNF151 [SIGNOR; PMID 34199813]
UBA52+UBE2Z complex activates RNF151 [SIGNOR; PMID 34199813]
UBB+UBE2A complex activates RNF151 [SIGNOR; PMID 34199813]
UBB+UBE2B complex activates RNF151 [SIGNOR; PMID 34199813]
UBB+UBE2C complex activates RNF151 [SIGNOR; PMID 34199813]
UBB+UBE2D1 complex activates RNF151 [SIGNOR; PMID 34199813]
UBB+UBE2D2 complex activates RNF151 [SIGNOR; PMID 34199813]
UBB+UBE2D3 complex activates RNF151 [SIGNOR; PMID 34199813]
UBB+UBE2D4 complex activates RNF151 [SIGNOR; PMID 34199813]
UBB+UBE2E1 complex activates RNF151 [SIGNOR; PMID 34199813]
UBB+UBE2E2 complex activates RNF151 [SIGNOR; PMID 34199813]
UBB+UBE2E3 complex activates RNF151 [SIGNOR; PMID 34199813]
UBB+UBE2G1 complex activates RNF151 [SIGNOR; PMID 34199813]
UBB+UBE2G2 complex activates RNF151 [SIGNOR; PMID 34199813]
UBB+UBE2H complex activates RNF151 [SIGNOR; PMID 34199813]
UBB+UBE2I complex activates RNF151 [SIGNOR; PMID 34199813]
UBB+UBE2J1 complex activates RNF151 [SIGNOR; PMID 34199813]
UBB+UBE2J2 complex activates RNF151 [SIGNOR; PMID 34199813]
UBB+UBE2K complex activates RNF151 [SIGNOR; PMID 34199813]
UBB+UBE2L3 complex activates RNF151 [SIGNOR; PMID 34199813]
UBB+UBE2L5 complex activates RNF151 [SIGNOR; PMID 34199813]
UBB+UBE2L6 complex activates RNF151 [SIGNOR; PMID 34199813]
UBB+UBE2M complex activates RNF151 [SIGNOR; PMID 34199813]
UBB+UBE2N complex activates RNF151 [SIGNOR; PMID 34199813]
UBB+UBE2NL complex activates RNF151 [SIGNOR; PMID 34199813]
UBB+UBE2Q1 complex activates RNF151 [SIGNOR; PMID 34199813]
UBB+UBE2Q2 complex activates RNF151 [SIGNOR; PMID 34199813]
UBB+UBE2R2 complex activates RNF151 [SIGNOR; PMID 34199813]
UBB+UBE2S complex activates RNF151 [SIGNOR; PMID 34199813]
UBB+UBE2T complex activates RNF151 [SIGNOR; PMID 34199813]
UBB+UBE2U complex activates RNF151 [SIGNOR; PMID 34199813]
UBB+UBE2V1 complex activates RNF151 [SIGNOR; PMID 34199813]
UBB+UBE2V2 complex activates RNF151 [SIGNOR; PMID 34199813]
UBB+UBE2W complex activates RNF151 [SIGNOR; PMID 34199813]
UBB+UBE2Z complex activates RNF151 [SIGNOR; PMID 34199813]
UBC+UBE2A complex activates RNF151 [SIGNOR; PMID 34199813]
UBC+UBE2B complex activates RNF151 [SIGNOR; PMID 34199813]
UBC+UBE2C complex activates RNF151 [SIGNOR; PMID 34199813]
UBC+UBE2D1 complex activates RNF151 [SIGNOR; PMID 34199813]
UBC+UBE2D2 complex activates RNF151 [SIGNOR; PMID 34199813]
UBC+UBE2D3 complex activates RNF151 [SIGNOR; PMID 34199813]
UBC+UBE2D4 complex activates RNF151 [SIGNOR; PMID 34199813]
UBC+UBE2E1 complex activates RNF151 [SIGNOR; PMID 34199813]
UBC+UBE2E2 complex activates RNF151 [SIGNOR; PMID 34199813]
UBC+UBE2E3 complex activates RNF151 [SIGNOR; PMID 34199813]
UBC+UBE2G1 complex activates RNF151 [SIGNOR; PMID 34199813]
UBC+UBE2G2 complex activates RNF151 [SIGNOR; PMID 34199813]
UBC+UBE2H complex activates RNF151 [SIGNOR; PMID 34199813]
UBC+UBE2I complex activates RNF151 [SIGNOR; PMID 34199813]
UBC+UBE2J1 complex activates RNF151 [SIGNOR; PMID 34199813]
UBC+UBE2J2 complex activates RNF151 [SIGNOR; PMID 34199813]
UBC+UBE2K complex activates RNF151 [SIGNOR; PMID 34199813]
UBC+UBE2L3 complex activates RNF151 [SIGNOR; PMID 34199813]
UBC+UBE2L5 complex activates RNF151 [SIGNOR; PMID 34199813]
UBC+UBE2L6 complex activates RNF151 [SIGNOR; PMID 34199813]
UBC+UBE2M complex activates RNF151 [SIGNOR; PMID 34199813]
UBC+UBE2N complex activates RNF151 [SIGNOR; PMID 34199813]
UBC+UBE2NL complex activates RNF151 [SIGNOR; PMID 34199813]
UBC+UBE2Q1 complex activates RNF151 [SIGNOR; PMID 34199813]
UBC+UBE2Q2 complex activates RNF151 [SIGNOR; PMID 34199813]
UBC+UBE2R2 complex activates RNF151 [SIGNOR; PMID 34199813]
UBC+UBE2S complex activates RNF151 [SIGNOR; PMID 34199813]
UBC+UBE2T complex activates RNF151 [SIGNOR; PMID 34199813]
UBC+UBE2U complex activates RNF151 [SIGNOR; PMID 34199813]
UBC+UBE2V1 complex activates RNF151 [SIGNOR; PMID 34199813]
UBC+UBE2V2 complex activates RNF151 [SIGNOR; PMID 34199813]
UBC+UBE2W complex activates RNF151 [SIGNOR; PMID 34199813]
UBC+UBE2Z complex activates RNF151 [SIGNOR; PMID 34199813]

Intercellular roles and location: intracellular